Relations of Homo sapiens (R)-5-phosphonatomevalonate(3-) in Recon X, through Pathway Commons
Pathway Commons derived these pairs by rule from the database's reactions. Any PMIDs belong to those reactions, and may not test the pair.

(R)-5-phosphonatomevalonate(3-) is produced from (R)-mevalonate [PMID 1377680, 6833883, 11111075, 11111079, 14730012, 17015489 and 1 more].
(R)-5-phosphonatomevalonate(3-) is used to produce (R)-5-diphosphomevalonic acid [PMID 6833883, 11111079, 14729858, 16519518, 17015489, 18216769].